NLRP
Organism: Homo sapiens
Source: UniProt family, family

Members (17):
1. NLRC3, NLRC5, NLRP1, NLRP10, NLRP11, NLRP12, NLRP13, NLRP14, NLRP2, NLRP3, NLRP4, NLRP5, NLRP6, NLRP7, NLRP8, NLRP9, NLRX1